Pathway: L-histidine biosynthesis
Organism: Escherichia coli O6:K15:H31 (strain 536 / UPEC)

Class: Amino-acid biosynthesis

Sub-pathway: L-histidine from 5-phospho-alpha-D-ribose 1-diphosphate
Step 1 of 9: ATP phosphoribosyltransferase, gene hisG (ECP_2062), UniProt Q0TG68, EC 2.4.2.17
  1-(5-phospho-beta-D-ribosyl)-ATP + diphosphate = 5-phospho-alpha-D-ribose 1-diphosphate + ATP [RHEA:18473]
  Cofactors: Mg(2+)
  Regulation: Feedback inhibited by histidine.
  Location: Cytoplasm
  Evidence for the pathway: by sequence model
Step 4 of 9: 1-(5-phosphoribosyl)-5-[(5-phosphoribosylamino)methylideneamino] imidazole-4-carboxamide isomerase, gene hisA (ECP_2067), UniProt Q0TG63, EC 5.3.1.16
  1-(5-phospho-beta-D-ribosyl)-5-[(5-phospho-beta-D-ribosylamino)methylideneamino]imidazole-4-carboxamide = 5-[(5-phospho-1-deoxy-D-ribulos-1-ylimino)methylamino]-1-(5-phospho-beta-D-ribosyl)imidazole-4-carboxamide [RHEA:15469]
  Location: Cytoplasm
  Evidence for the pathway: by sequence model
Step 5 of 9: Imidazole glycerol phosphate synthase subunit HisF, gene hisF (ECP_2068), UniProt Q0TG62, EC 4.3.2.10
  5-[(5-phospho-1-deoxy-D-ribulos-1-ylimino)methylamino]-1-(5-phospho-beta-D-ribosyl)imidazole-4-carboxamide + L-glutamine = D-erythro-1-(imidazol-4-yl)glycerol 3-phosphate + 5-amino-1-(5-phospho-beta-D-ribosyl)imidazole-4-carboxamide + L-glutamate + H(+) [RHEA:24793]
  Location: Cytoplasm
  Evidence for the pathway: by sequence model
Step 7 of 9: Histidinol-phosphate aminotransferase, gene hisC (ECP_2064), UniProt Q0TG66, EC 2.6.1.9
  L-histidinol phosphate + 2-oxoglutarate = 3-(imidazol-4-yl)-2-oxopropyl phosphate + L-glutamate [RHEA:23744]
  Cofactors: pyridoxal 5'-phosphate
  Evidence for the pathway: by sequence model
